Organism: Homo sapiens

Ligands in cell-cell communication lists:
1. KRTAP4-12 (Keratin-associated protein 4-12): listed by OmniPath ligrecextra, iTALK; PMID 16189514, 16713569
2. NOTCH1 (Neurogenic locus notch homolog protein 1): listed by Baccin 2019 (via LIANA), OmniPath ligrecextra; most lists have ligand and receptor the other way round

Receptor: DLK2
Protein name: Protein delta homolog 2